# Carboxy-terminal domain protein kinase complex
Organism: Schizosaccharomyces pombe 972h-
Complex Portal accession: CPX-26468
Also called: CTD kinase; CTDK-I; Ctk1p complex; Ctk complex; CTDK complex; Lsk1p-Lsc1p cyclin dependent kinase comple

Cyclin-dependent protein that phosphorylates RNA polymerase II (RNAPII, CPX-2661) on the carboxyl-terminal repeat domain (CTD) of its largest subunit RPB1 (P36594), which is important for efficient transcription elongation, mRNA 3′-end processing, and transcription termination of small noncoding RNAs.

Properties: Both the CTK2 cyclin and CTK3 are required for CTK1 kinase activation. CTK2 and CTK3 physical interaction is required to protect both subunits from degradation, and both interact independently with CTK1.

Gene Ontology: mRNA 3'-end processing (GO:0031124); positive regulation of transcription by RNA polymerase I (GO:0045943); positive regulation of transcription by RNA polymerase II (GO:0045944); cyclin-dependent protein serine/threonine kinase activity (GO:0004693); RNA polymerase II CTD heptapeptide repeat kinase activity (GO:0008353); carboxy-terminal domain protein kinase complex (GO:0032806)

Components:
1. lsk1 (CTD kinase subunit alpha, UniProt O14098)
2. lsc1 (CTD kinase subunit beta, UniProt O59748)
3. ctk3 (CTD kinase subunit gamma, UniProt Q9USJ8)

EC: 2.7.11.23
Rhea reactions: RHEA:10216
Evidence: biological system reconstruction evidence based on inference from background scientific knowledge used in manual assertion (ECO:0005547)
References: PMID 21931816, PMID 31037337